Cholecalciferol
Drosophila melanogaster, Comparative Toxicogenomics Database, MeSH D002762

Effects on cell and tissue processes:
- Cholecalciferol inhibits the reaction [Doxorubicin results in increased cellular response to DNA damage stimulus] (PMID 32640329)
